S-palmitoylation within the TME
Protein lipidation in the tumor microenvironment: enzymology, signaling pathways, and therapeutics. Mengke Xu, et al. Mol Cancer. 2025;24(NA). PMC12057185, F5

The role of S-palmitoylation within the TME. S-palmitoylation influences several critical cellular processes across different cell types in the TME. 1.Hippo Pathway: Upon dephosphorylation, Yes-associated protein (YAP) and transcriptional coactivator with PDZ-binding motif (TAZ) translocate into the nucleus, where they selectively interact with S-palmitoylated TEA domain transcription factor (TEAD) proteins. This YAP/TAZ-TEAD transcriptional complex activates oncogenic gene expression, promoting tumor cell proliferation, survival, and therapeutic resistance. 2. Autophagy: S-palmitoylation controls multiple steps of the autophagy cascade. Under nutrient deprivation or mechanistic target of rapamycin (mTOR) inhibition, AMP-activated protein kinase (AMPK) phosphorylates unc- 51-like kinase 1 (ULK1) at Ser317 and Ser777, enhancing ULK1 activation. Simultaneously, Zinc finger DHHC-type containing 13 (ZDHHC13)-mediated S-palmitoylation facilitates ULK1 recruitment to autophagosome formation sites, amplifying its ability to phosphorylate autophagy-related 14-like protein (ATG14L) in the class III phosphatidylinositol 3-kinase (PI3 K) complex. Additionally, ZDHHC5-mediated Beclin 1S-palmitoylation enhances its interaction with ATG14L and vacuolar protein sorting 15 (VPS15), synergistically activating PI3 K lipid kinase activity to initiate autophagosome formation. ZDHHC17 primes AMPK activation, forming a feedforward loop essential for sustained autophagic flux. During autophagosome elongation, ZDHHC17-mediated ATG16L1S-palmitoylation stabilizes its interactions with WD repeat domain phosphoinositide-interacting protein 2B (WIPI2B) and Rab33B, ensuring efficient LC3 lipidation (LC3-II) and autophagosome maturation. Finally, the selective autophagy receptor p62/SQSTM1 is palmitoylated by ZDHHC19, enhancing its LC3-II affinity, thereby facilitating the degradation of ubiquitinated cargo via lysosomal fusion. 3. Pyroptosis: S-palmitoylation of gasdermin D (GSDMD) at cysteine 191 (C191), catalyzed by ZDHHC5, ZDHHC7, and ZDHHC9, facilitates its membrane localization and pore formation in response to NLR family pyrin domain containing 3 (NLRP3) inflammasome activation. While gasdermin D N-terminal domain (GSDMD-N) was previously thought to require cleavage for activation, new evidence suggests that S-palmitoylation alone can prime uncleaved GSDMD for membrane pore formation, establishing a novel checkpoint for pyroptosis regulation. 4. Energy Metabolism Regulation: ZDHHC9-mediated S-palmitoylation of lactate dehydrogenase A (LDHA) enhances its catalytic activity, driving aerobic glycolysis (Warburg effect), increasing lactate secretion, and reducing reactive oxygen species (ROS) accumulation by shifting metabolism away from mitochondrial oxidative phosphorylation (OXPHOS). This metabolic adaptation supports tumor growth, invasion, and acidifies the TME. Additionally, S-palmitoylation of malate dehydrogenase 2 (MDH2) at C138 enhances its enzymatic activity, boosting ATP production and facilitating tumor cell proliferation under metabolic stress conditions. 5. Immune Checkpoint: S-palmitoylation of programmed death-ligand 1 (PD-L1) prevents its monoubiquitination, protecting it from lysosomal degradation via the endosomal sorting complex required for transport (ESCRT) pathway. This stabilization prolongs PD-L1 surface expression, enabling persistent T-cell suppression by engaging programmed death- 1 (PD- 1) on tumor-infiltrating lymphocytes (TILs). Similarly, S-palmitoylation of PD- 1 prevents its degradation, stabilizing PD- 1 inhibitory signaling, which enhances mechanistic target of rapamycin (mTOR) activation, ultimately promoting tumor survival, proliferation, and immune evasion. 6. cGAS-STING Pathway: S-palmitoylation of cyclic GMP-AMP synthase (cGAS) inhibits DNA binding, leading to reduced 2′3'-cyclic GMP-AMP (cGAMP) synthesis and weakening stimulator of interferon genes (STING) activation, thereby suppressing innate immune responses. However, S-palmitoylation of STING promotes its Golgi aggregation, a prerequisite for TANK-binding kinase 1 (TBK1) activation and interferon regulatory factor 3 (IRF3) phosphorylation, ultimately enhancing the type I interferon (IFN-I) response. AMPK: AMP-activated protein kinase; ATG14L: Autophagy-related 14-like protein; ATG16L1: Autophagy-related protein 16-like 1; Beclin 1: Bcl- 2-interacting coiled-coil protein; cGAMP: 2′3'-cyclic GMP-AMP; cGAS: Cyclic GMP-AMP synthase; GSDMD: Gasdermin D; LDHA: Lactate dehydrogenase A; LC3-II: Microtubule-associated protein 1 light chain 3-II; mTOR: Mechanistic target of rapamycin; MDH2: Malate dehydrogenase 2; p62/SQSTM1: Sequestosome- 1; PD- 1: Programmed death- 1; PD-L1: Programmed death-ligand 1; ROS: Reactive oxygen species; STING: Stimulator of interferon genes; TEAD: TEA domain transcription factor; ULK1: Unc- 51-like kinase 1; VPS15: Vacuolar protein sorting 15; WIPI2B: WD repeat domain phosphoinositide-interacting protein 2B; YAP: Yes-associated protein; ZDHHC: Zinc finger DHHC-type containing protein

Candidate Homo sapiens genes, from OCR of the figure and alias matching: ZDHHC13, LDHA, ZDHHC19, ZDHHC17, ZDHHC5, ZDHHC9, ZDHHC7, GSDMD, ZDHHC3, MTOR, ZDHHC18, ZDHHC15
